Caption: LDs serve as virion assembly platforms during HCV replication. Upper panel, during the HCV life cycle, infectious lipoviroparticles enter hepatocytes through receptor-mediated endocytosis. Upon uncoating and release, the viral RNA is translated at the ER to produce one polyprotein that is cleaved by host and viral proteases, releasing the 10 viral proteins. The viral non-structural proteins (NS3–NS5B) form RNA replication complexes within ER-derived membranous structures termed the membranous web. After encapsidation of newly synthesized viral RNA, viroparticles bud into the ER lumen, mature through interactions with lipoproteins, and exit the cell via the secretory pathway. The lower left panel depicts trafficking of the viral core protein. After translation, the viral nucleocapsid core at the N-terminal end of the polyprotein is released by two subsequent cleavages (signal peptidase (SP) and signal peptide peptidase (SPP)), enabling core to traffic along the ER membrane. Through interaction with DGAT1, core is loaded onto LDs in a DGAT1-dependent manner. TG, triglyceride. The lower right panel shows a model of HCV assembly at LDs. Core is thought to recruit viral RNA replication complexes (RC) to ER membranes close to LDs, where the viral RNA is encapsidated by core.
Paper: Emerging Role of Lipid Droplets in Host/Pathogen Interactions. Eva Herker, et al. J Biol Chem. 2012 Jan 20;287(4):2280-2287. PMC3268388, F1
Pathway figure: LDs serve as virion assembly platforms during HCV replication
